Anti-inflammatory and pro-resolving effects of targeting the AnxA1/Fpr2/ALX pathway against thrombo-inflammation
Targeting AnxA1/Formyl Peptide Receptor 2 Pathway Affords Protection against Pathological Thrombo-Inflammation. Shantel A. Vital, et al. Cells. 2020 Nov;9(11):2473. PMC7697101, F5

Anti-inflammatory and pro-resolving effects of targeting the AnxA1/Fpr2/ALX pathway against thrombo-inflammation. Thrombo-inflammatory conditions such as sepsis [] and sickle cell disease (SCD) [] induce inflammation (Box 1) as well as thrombus formation (Box 2) in the cerebral microcirculation enabling thrombo-inflammation (as indicated by e.g., heightened platelet GPVI, αIIbβ3 and P-selectin expression, and increased platelet–platelet (homotypic) aggregates and platelet-neutrophil (heterotypic) aggregates). Neutrophils also produce neutrophil extracellular traps (NETs) which can exacerbate thrombo-inflammation (Box 3). AnxA1Ac2-26 inhibits lipopolysaccharide (LPS) and SCD-induced cerebral inflammation (Box 4) and cerebral thrombosis (Box 5) via Fpr2/ALX. The AnxA1 peptide affords protection by altering the haemostatic action of platelets, modulating platelet cell surface molecules elicited by GPVI (e.g., αIIbβ3 and P-selectin), and reducing platelet (homotypic and heterotypic) aggregation. Thus, AnxA1Ac2-26 promotes the resolution of thrombo-inflammation by reducing platelet activation, adhesion, and aggregation which cause and promote thrombosis (Box 6).

Possible Homo sapiens genes, matched automatically to the figure's text: HSH2D, FPR2, GP6, IRF6
